Organism: Aquifex aeolicus (strain VF5)

Sub-pathway: deamido-NAD(+) from nicotinate D-ribonucleotide
Step 1 of 1: Probable nicotinate-nucleotide adenylyltransferase, gene nadD (aq_036), UniProt O66452, EC 2.7.7.18
  nicotinate beta-D-ribonucleotide + ATP + H(+) = deamido-NAD(+) + diphosphate [RHEA:22860]
  Function: Catalyzes the reversible adenylation of nicotinate mononucleotide (NaMN) to nicotinic acid adenine dinucleotide (NaAD).

Sub-pathway: NAD(+) from deamido-NAD(+) (L-Gln route)
Step 1 of 1: Glutamine-dependent NAD(+) synthetase, gene nadE (aq_959), UniProt O67091, EC 6.3.5.1
  deamido-NAD(+) + L-glutamine + ATP + H2O = L-glutamate + AMP + diphosphate + NAD(+) + H(+) [RHEA:24384]
  Evidence for the pathway: by sequence model

Sub-pathway: iminoaspartate from L-aspartate (oxidase route)
Step 1 of 1: L-aspartate oxidase, gene nadB (aq_777), UniProt O66973, EC 1.4.3.16
  L-aspartate + O2 => iminosuccinate + H2O2 [RHEA:25876]
  Cofactors: FAD
  Location: Cytoplasm
  Function: Catalyzes the oxidation of L-aspartate to iminoaspartate, the first step in the de novo biosynthesis of NAD(+).
  Evidence for the pathway: by similarity

Sub-pathway: quinolinate from iminoaspartate
Step 1 of 1: Quinolinate synthase, gene nadA (aq_1889), UniProt O67730, EC 2.5.1.72
  iminosuccinate + dihydroxyacetone phosphate => quinolinate + phosphate + 2 H2O + H(+) [RHEA:25888]
  Cofactors: [4Fe-4S] cluster
  Location: Cytoplasm
  Evidence for the pathway: by sequence model

Pathway: NAD(+) biosynthesis (cofactor biosynthesis) in Aquifex aeolicus (strain VF5).
